Reaction: L-leucine + L-aspartate = L-Isoaspartyl-L-leucine + H2O
Not balanced or not checked.

The same reaction in each source database:
- SABIO-RK: H2O + L-Isoaspartyl-L-leucine = L-Leucine + L-Aspartate

Names: beta-aspartyl-peptidase
EC numbers: 3.4.19.5 (beta-aspartyl-peptidase)
Source identifiers: SABIO-RK 13138
MetaNetX MNXR131779
